Pathway figure: Long Non-Coding RNAs in Epithelial-Mesenchymal Transition-Related Signaling Pathways in Prostate Cancer
Paper: The Role of Long Non-Coding RNAs in Epithelial-Mesenchymal Transition-Related Signaling Pathways in Prostate Cancer. Dexin Shen, et al. Front Mol Biosci. 2022;9:939070. PMC9339612, F3
Possible Homo sapiens genes, matched automatically to the figure's text: MIR637, RAN, LIF, LIFR, STAT3, JAK1

Caption: The positive feedback loop between lncRNAs and key signaling effectors. (1) In the cytoplasm, lncAMPC upregulated LIF expression by sponging miR-637; (2) In the nucleus, lncAMPC enhanced LIFR transcription by decoying histone H1.2 away from the upstream sequence of the LIFR gene; (3) The increased binding of LIF and LIFR stimulated the JAK1-STAT3 pathway to promote metastasis-associated gene expression.
